Flunarizine H1-Antihistamine Action
Source: PathBank, through Pathway Commons. Organism: Homo sapiens.
Genes (8): GNAQ, GNB1, GNG2, HRH1, ITPR1, NFKB1, PLCB1, PRKCB
Small molecules (5): 1,2-diacyl-sn-glycerol; 1-phosphatidyl-1D-myo-inositol 4,5-bisphosphate; 1D-myo-inositol 1,4,5-trisphosphate; calcium(2+); histamine
Pathway Commons derived these pairs by rule from the database's reactions. Any PMIDs belong to those reactions, and may not test the pair.

Binary relations derived from the pathway's reactions:
histamine affects HRH1 [PMID 2419744, 11238657, 12147327, 16354729, 18360087, 23333628].
1-phosphatidyl-1D-myo-inositol 4,5-bisphosphate is consumed under control of PLCB1 [PMID 11672421, 11752597, 15219998, 15343367, 17376402].
1-phosphatidyl-1D-myo-inositol 4,5-bisphosphate is used to produce 1D-myo-inositol 1,4,5-trisphosphate [PMID 7486687, 10579907, 11399424, 11672421, 11752597, 13678960 and 5 more]; 1,2-diacyl-sn-glycerol.
PLCB1 controls production of 1D-myo-inositol 1,4,5-trisphosphate [PMID 1319997, 1328213, 1708307, 2558572, 3144974, 7683662 and 35 more]; 1,2-diacyl-sn-glycerol [PMID 1333955, 1374290, 1376928, 1599430, 1644792, 1705565 and 20 more].
ITPR1 controls transport of the chemical calcium(2+) [PMID 1693919, 11413485, 12471263, 15545263, 16920709, 17429043 and 5 more].
Found in complexes with one another: GNAQ, GNB1, GNG2, HRH1 [PMID 7972043, 9238069, 10518015, 15004227, 15782186, 16099817 and 3 more].
GNAQ interacts with PLCB1 [PMID 11753430, 12193606, 16754659].
NFKB1 interacts with PRKCB.